Kinetic measurements of one enzymatic reaction
Coryneform bacterium: In C-halide compounds (EC 3.8.1).
  - forward direction; recombinant; pH 9, 22 °C; Km(2-Oxo-3-pentynoate) 0.00062 ± 6e-05 M, concentration(2-Oxo-3-pentynoate) 1e-06 to 0.0002 M, kcat/Km(2-Oxo-3-pentynoate) 11 M^-1 s^-1, kcat 0.007 ± 0.0005 s^-1, concentration(unknown compound) 5e-08 M
Pseudomonas pavonaceae: In C-halide compounds (EC 3.8.1), caaD2 (Q9EV84), caaD1 (Q9EV85), caaD1 (Q9EV85). Source: Reactions of trans-3-chloroacrylic acid dehalogenase with acetylene substrates: consequences of and evidence for a hydration reaction (PMID 12873137).
  - forward direction; recombinant; pH 9, 23 °C; kcat/Km(2-Oxo-3-pentynoate) 6400 M^-1 s^-1, kcat 0.7 ± 0.02 s^-1, Km(2-Oxo-3-pentynoate) 0.00011 ± 4e-06 M, concentration(unknown compound) 0.029 mg/ml, concentration(2-Oxo-3-pentynoate) 6e-06 to 0.000595 M

Reaction: H2O + 2-Oxo-3-pentynoate <-> Acetylpyruvate (SABIO-RK)